A model illustrating the N-end rule pathway in the modulation of autophagy
p62/SQSTM1/Sequestosome-1 is an N-recognin of the N-end rule pathway which modulates autophagosome biogenesis. Hyunjoo Cha-Molstad, et al. Nat Commun. 2017;8:102. PMC5524641, Fig. 8

A model illustrating the N-end rule pathway in the modulation of autophagy. Cytosolic misfolded proteins are normally degraded through ubiquitination and proteasomal degradation (Steps 1 and 2). Some misfolded proteins (e.g., mHTT) may be prone to aggregation (Step 3) and, thus, are difficult to be degraded by the proteasome. In neurodegenerative diseases, these proteasome-resistant oligomeric aggregates grow into fibrillar forms and large inclusions (Steps 4 and 5). In protein quality control, cells sense the accumulation of such misfolded proteins and their aggregates, inducing Nt-arginylation of ER-residing proteins, such as BiP (Steps 6 and 7). Nt-arginylated ER proteins accumulate in the cytosol. Cytosolic R-BiP is associated with misfolded protein cargoes (Step 8) and binds the ZZ domain of p62 through its Nt-Arg (Step 9). Upon binding to Nt-Arg, p62 undergoes a conformational change, exposing PB1 and LC3-interaction domain (Step 10). This accelerates self-polymerization of p62, resulting in the formation of cargo–R-BiP–p62 protein aggregates (Step 11). The binding with Nt-Arg also enhances p62 interaction with LC3 on autophagic membranes (Step 11), leading to the delivery of cargo–R-BiP–p62 complexes into autophagosomes (Step 12). In this study, we developed small molecule ligands to p62 ZZ domain. Our results suggest that ligand-bound p62 acts as an autophagic inducer (Steps 14 and 15) by enhancing the synthesis of LC3-I and its conversion into LC3-II and promoting the formation of autophagosomes

Automatic matches of the figure's words to Homo sapiens gene names (unchecked): ATE1, HSPA5, PBRM1, MAP1LC3A, CD300C
